ozureprubart
Type: antibody

Targets:
1. immunoglobulin heavy constant epsilon [IGHE] (antibody, binding; pIC50 9.3; human; PMID 33329588)
2. immunoglobulin heavy constant epsilon [IGHE] (antibody, binding; pKd 8.5; human; PMID 33329588)